salt inducible kinase 2
Class: enzyme
Family: QIK subfamily
Genes: human SIK2; mouse Sik2; rat Sik2

Ligands:
1. Approved drug: bosutinib (inhibitor, inhibition; pIC50 8.5; human; PMID 25351958)
2. Approved drug: dasatinib (inhibitor, inhibition; pIC50 8.5; human; PMID 25351958)
3. ARN-3236 (inhibitor, inhibition, non-selective; pIC50 9.0; human; PMID 26590148)
4. GLPG3312 (inhibitor, inhibition, non-selective; pIC50 9.1; human; PMID 38147525)
5. GLPG3970 (inhibitor, inhibition; pIC50 8.0-11.0; human)
6. HG-9-91-01 (inhibitor, inhibition, family selective; pIC50 8.2; human; PMID 23033494)
7. PF-07899895 (inhibitor, inhibition; pIC50 9.1; human)